Novel targeted therapies for Parkinson’s disease
Novel targeted therapies for Parkinson’s disease. Theodora Ntetsika, et al. Mol Med. 2021;27:17. PMC7905684, F1

Potential neuroprotective mechanisms of novel targeted therapies in Parkinson’s disease.AAV adeno-associated virus, AP area postrema, A2AR adenosine A2A receptor, Cd caudate nucleus, DA cell dopaminergic cell, DBS deep brain stimulation, dMSN direct pathway medium spiny neurons, D1R dopamine D1 receptor; D2R dopamine D2 receptor; GAD glutamate decarboxylase; GCase glucocerebrosidase, GDNF glial cell-line derived neurotrophic factor, GLP1R glucagon-like peptide 1 receptor, GPe globus pallidus externa, GPi globus pallidus interna, iMSN indirect pathway medium spiny neurons; KI kinase inhibitor, LB lewy body, LRRK2 leukine-rich repeat kinase 2, MG microglia, NM neuromelanin; PrCG pre-central gyus, Pu putamen; SNC substantia nigra pars compacta, SNR substantia nigra pars reticulata, STN subthalamic nucleus, TMS transcranial magnetic stimulation

Automatic matches of the figure's words to Homo sapiens gene names (unchecked): GDNF, LRRK2, GPI, SAMD9L, GLP1R, SI, MSN
